MNXR159931: O-antigen group O:3 10 polymerase yielding a very long O antigen chain length (100 repeat units)

Reaction: Periplasmic O antigen group O:3 10 polysaccharide with a very long chain length (100 repeat units) (MNXM1092330) + 99 undecaprenyl diphosphate (MNXM1364680) = 100 Periplasmic O antigen group O:3 10 repeat unit on undecaprenyl diphosphate carrier (MNXM1094354)
Not balanced or not checked.

The same reaction in each source database:
- BiGG OA3_10PVL (O-antigen group O:3 10 polymerase yielding a very long O antigen chain length (100 repeat units)): 99 Undecaprenyl diphosphate + Periplasmic O antigen group O:3 10 polysaccharide with a very long chain length (100 repeat units) = 100 Periplasmic O antigen group O:3 10 repeat unit on undecaprenyl diphosphate carrier
